SLC38A2 (Homo sapiens): relations recorded in HumanCyc
These relations were computed from reaction records, so a cited paper may support only one of the underlying steps.

SLC38A2 catalyses a step that follows the step catalysed by ATP1A1 [PMID 1348489, 2430951, 2477373, 2559024, 2838329, 7534987 and 25 more]; ATP1A2 [PMID 1348489, 2430951, 2477373, 2559024, 2838329, 7534987 and 25 more]; ATP1A3 [PMID 1348489, 2430951, 2477373, 2559024, 2838329, 7534987 and 25 more]; ATP1A4 [PMID 1348489, 2430951, 2477373, 2559024, 2838329, 7534987 and 25 more]; ATP1B1 [PMID 1348489, 2430951, 2477373, 2559024, 2838329, 7534987 and 25 more]; ATP1B2 [PMID 1348489, 2430951, 2477373, 2559024, 2838329, 7534987 and 25 more]; ATP1B3 [PMID 1348489, 2430951, 2477373, 2559024, 2838329, 7534987 and 25 more]; FXYD2 [PMID 2430951, 2477373, 2559024, 2838329, 8798450, 8918259 and 10 more]; NKAIN1 [PMID 10930503]; NKAIN2 [PMID 10930503]; NKAIN3 [PMID 10930503]; NKAIN4 [PMID 10930503]; SLC24A2 [PMID 1348489, 7534987, 8954799, 9478004, 10484410, 10662833 and 13 more]; SLC24A3 [PMID 1348489, 7534987, 8954799, 9478004, 10484410, 10662833 and 13 more]; SLC24A4 [PMID 10930503]; SLC24A5 [PMID 10930503]; SLC8A1 [PMID 10930503]; SLC8A2 [PMID 1348489, 2484986, 7534987, 8954799, 10747860, 10891391 and 9 more].
SLC38A2 catalyses a step that precedes the step catalysed by ATP1A1 [PMID 1348489, 2430951, 2477373, 2559024, 2838329, 7534987 and 25 more]; ATP1A2 [PMID 1348489, 2430951, 2477373, 2559024, 2838329, 7534987 and 25 more]; ATP1A3 [PMID 1348489, 2430951, 2477373, 2559024, 2838329, 7534987 and 25 more]; ATP1A4 [PMID 1348489, 2430951, 2477373, 2559024, 2838329, 7534987 and 25 more]; ATP1B1 [PMID 1348489, 2430951, 2477373, 2559024, 2838329, 7534987 and 25 more]; ATP1B2 [PMID 1348489, 2430951, 2477373, 2559024, 2838329, 7534987 and 25 more]; ATP1B3 [PMID 1348489, 2430951, 2477373, 2559024, 2838329, 7534987 and 25 more]; FXYD2 [PMID 2430951, 2477373, 2559024, 2838329, 8798450, 8918259 and 10 more]; NKAIN1 [PMID 10930503]; NKAIN2 [PMID 10930503]; NKAIN3 [PMID 10930503]; NKAIN4 [PMID 10930503]; SLC24A2 [PMID 1348489, 7534987, 8954799, 9478004, 10484410, 10662833 and 13 more]; SLC24A3 [PMID 1348489, 7534987, 8954799, 9478004, 10484410, 10662833 and 13 more]; SLC24A4 [PMID 10930503]; SLC24A5 [PMID 10930503, 11756489, 16616430, 18166528, 23010199, 23364476]; SLC8A1 [PMID 10930503]; SLC8A2 [PMID 1348489, 2484986, 7534987, 8954799, 10747860, 10891391 and 9 more].
SLC38A2 controls transport of the chemical L-alanine zwitterion [PMID 10930503]; L-glutamine zwitterion [PMID 10930503, 11756489, 16616430]; L-leucine zwitterion [PMID 10930503]; L-proline zwitterion [PMID 10930503]; L-serine zwitterion [PMID 10930503]; glycine zwitterion [PMID 10930503]; sodium(1+) [PMID 10930503, 11756489, 16616430].